Curated chemical-gene interactions, Comparative Toxicogenomics Database
Organism: Homo sapiens

The compound results in increased cleavage of protein:
- CASP3, CASP7, CASP9, PARP1 (PMID 27106530)

The compound results in increased expression of protein:
- BAX, SQSTM1 (PMID 27106530)

The compound results in decreased expression of protein:
- BCL2, BCL2L1 (PMID 27106530)

The compound affects the phosphorylation of protein:
- AKT1 (PMID 27106530)

The compound results in decreased phosphorylation of protein:
- MTOR (PMID 27106530)

Interactions in context:
- Acetylcysteine inhibits the reaction [the compound affects the phosphorylation of AKT1 protein] (PMID 27106530)
- Acetylcysteine inhibits the reaction [the compound results in increased expression of and results in increased phosphorylation of BECN1 protein] (PMID 27106530)
- the compound results in increased expression of and results in increased phosphorylation of BECN1 protein (PMID 27106530)
- acetyl-aspartyl-glutamyl-valyl-aspartal inhibits the reaction [the compound results in increased cleavage of CASP3 protein] (PMID 27106530)
- Acetylcysteine inhibits the reaction [the compound results in increased cleavage of CASP3 protein] (PMID 27106530)
- acetyl-aspartyl-glutamyl-valyl-aspartal inhibits the reaction [the compound results in increased cleavage of CASP7 protein] (PMID 27106530)
- Acetylcysteine inhibits the reaction [the compound results in increased cleavage of CASP7 protein] (PMID 27106530)
- Acetylcysteine inhibits the reaction [the compound results in decreased phosphorylation of MTOR protein] (PMID 27106530)
- acetyl-aspartyl-glutamyl-valyl-aspartal inhibits the reaction [the compound results in increased cleavage of PARP1 protein] (PMID 27106530)
- Acetylcysteine inhibits the reaction [the compound results in increased cleavage of PARP1 protein] (PMID 27106530)
- the compound results in increased expression of and results in increased phosphorylation of PTEN protein (PMID 27106530)
- Acetylcysteine inhibits the reaction [the compound results in increased expression of SQSTM1 protein] (PMID 27106530)
- Acetylcysteine inhibits the reaction [the compound results in decreased expression of and results in decreased phosphorylation of ULK1 protein] (PMID 27106530)
- the compound results in decreased expression of and results in decreased phosphorylation of ULK1 protein (PMID 27106530)

Effects on cell and tissue processes:
- the compound results in increased apoptotic process, in Lung, Cell Line, Tumor (PMID 27106530)
- Acetylcysteine inhibits the reaction [the compound results in increased cell death], in Lung, Cell Line, Tumor (PMID 27106530)
- bafilomycin A1 promotes the reaction [the compound results in increased cell death], in Lung, Cell Line, Tumor (PMID 27106530)
- Chloroquine promotes the reaction [the compound results in increased cell death], in Lung, Cell Line, Tumor (PMID 27106530)
- the compound results in increased cell death, in Lung, Cell Line, Tumor (PMID 27106530)
- Acetylcysteine inhibits the reaction [the compound results in decreased cell population proliferation], in Lung, Cell Line, Tumor (PMID 27106530)
- the compound results in decreased cell population proliferation, in Lung, Cell Line, Tumor (PMID 27106530)
- the compound affects positive regulation of apoptotic process, in Bone and Bones, Fibroblasts, Cell Line, Tumor (PMID 23194827)
- Acetylcysteine inhibits the reaction [the compound results in increased reactive oxygen species biosynthetic process], in Lung, Cell Line, Tumor (PMID 27106530)
- the compound results in increased reactive oxygen species biosynthetic process, in Lung, Cell Line, Tumor (PMID 27106530)

Compound: cucurbitacin E (MeSH C102326)
